A KEGG ortholog group

Pathways
  beta-Lactam resistance (map01501)

Functional classification
  KEGG Orthology (KO) > Brite Hierarchies > Protein families: signaling and cellular processes > Antimicrobial resistance genes
  Enzymes > 3. Hydrolases > 3.5  Acting on carbon-nitrogen bonds, other than peptide bonds > 3.5.2  In cyclic amides > 3.5.2.6  beta-lactamase
  Antimicrobial resistance genes > Gene variants > beta-Lactamase genes > Class D [MT]
  Antimicrobial resistance: KEGG signatures [br01600.html] > Signature KOs for antimicrobial resistance

This ortholog is beta-lactamase class D OXA-209.
KEGG ortholog K22351
Symbol: blaOXA-209
EC: 3.5.2.6

Cross-references
  COG: COG2602
  GO: 0008800 0008658

References
  Chen YP et al. Detection of florfenicol resistance genes in Riemerella anatipestifer isolated from ducks and geese. Vet Microbiol 154:325-31 (2012) doi:10.1016/j.vetmic.2011.07.012
